EDA2R: pathway-derived functional interactions
Reactome functional interaction network. Organism: Homo sapiens.

EDA2R is functionally linked, without direction, to [same complex, shared input] EDA.